CELSR3: innate immunity interactions
Curated in InnateDB. Organism: Homo sapiens.

CELSR3 interacts with IRF1 (physical association; CELSR3 dna). chromatin immunoprecipitation assays, epithelial cell, colorectal adenocarcinoma cell line, PMID 18655181; electrophoretic mobility supershift assay, epithelial cell, colorectal adenocarcinoma cell line, PMID 18655181